Tcm/Naive cytotoxic T cells
Organism: Homo sapiens
Source: CellTypist, cell subtype

Members (11):
- B2M, CCR7, CD8A, CD8B, FTL, HLA-A, HLA-C, KLRK1, S100B, SELL, YBX3